Organism: Pseudomonas aeruginosa PAO1
Location: Cytoplasmic Membrane
General function: transport

## Gene Ontology
Component: membrane
Process: transport

Protein: AgtC (agtC, PA0605)